Pathway figure: Schematic presentation of MAPK/Ras signaling pathway
Paper: Small-Molecule Modulation of Lipid-Dependent Cellular Processes against Cancer: Fats on the Gunpoint. Aswin T. Srivatsav, et al. Biomed Res Int. 2018;2018:6437371. PMC6114229, Figure 1
Possible Homo sapiens genes, matched automatically to the figure's text: EGF, EGFR, GRB2

Caption: Schematic presentation of MAPK/Ras signaling pathway. Membrane-raft bound-Ras upon activation by variety of extracellular stimuli undergoes a conformational change facilitated by its membrane localization in its switch regions, which is then recognized by other downstream effector proteins in the pathway. This enables signaling events to get amplified downstream producing distinct biological outputs ranging between cell growth, differentiation, apoptosis, and vesicle transport. Any kind of alteration in Ras itself or raft membrane results in various syndromes. Adapted from S. Kapoor, Dissertation TU Dortmund (2012).
